Caption: Hypothetical model for BNF-induced cell cycle arrest and senescence. BNF induces MCF-7 cells accumulation in G0/G1 phase of the cell cycle and cell senescence by activating AhR. BNF reduces cyclinD1/D4 and CDK4 through inhibiting PI3K/AKT pathway, and increases p21Cip1/Waf1 through activating MAPK/ERK signaling in the presence of ERα. Meanwhile, BNF also causes ERα degradation through ubiquitination-proteasome pathway.
Paper: Beta-naphthoflavone (DB06732) mediates estrogen receptor-positive breast cancer cell cycle arrest through AhR-dependent regulation of PI3K/AKT and MAPK/ERK signaling. Chun Wang, et al. Carcinogenesis. 2014 Mar;35(3):703-713. PMC3941744, F6
Pathway figure: Hypothetical model for BNF-induced cell cycle arrest and senescence
